Equation: L-phenylalanine = (E)-cinnamate + NH4(+)
Left side:
- L-phenylalanine [L-phenylalanine zwitterion]: CHEBI:58095; formula C9H11NO2, charge 0; SMILES [NH3+][C@@H](Cc1ccccc1)C(=O)[O-]
Right side:
- (E)-cinnamate [trans-cinnamate]: CHEBI:15669; formula C9H7O2, charge -1; SMILES O=C([O-])/C=C/c1ccccc1
- NH4(+) [ammonium]: CHEBI:28938; formula H4N, charge 1; SMILES [NH4+]
Reaction SMILES (left to right): [NH3+][C@@H](CC1=CC=CC=C1)C(=O)[O-]>>O=C([O-])/C=C/C1=CC=CC=C1.[H][N+]([H])([H])[H]
Status: approved, chemically balanced.

Enzymes curated in Swiss-Prot (73 proteins, 54 organisms):
- Arabidopsis thaliana (Mouse-ear cress): PAL1 (P35510; experimental; PMID:15276452); PAL2 (P45724; experimental; PMID:15276452); PAL3 (P45725; experimental; PMID:15276452); PAL4 (Q9SS45; experimental; PMID:15276452)
- Fritillaria unibracteata (Sichuan fritillary): PAL1 (P0DO55; experimental; PMID:35643154)
- Loktanella atrilutea: pal (A0A1M4XLJ3; experimental; PMID:38415939)
- Nostoc punctiforme (strain ATCC 29133 / PCC 73102): Npun_R2068 (B2J528; experimental; PMID:17240984)
- Petroselinum crispum (Parsley) (Petroselinum hortense): PAL1 (P24481; experimental; PMID:15548745, PMID:8050576); PAL2 (P45728; by similarity); PAL3 (P45729; by similarity)
- Petunia hybrida (Petunia): PAL1 (Q50EX7; physiological direction left-to-right; experimental; PMID:20070567)
- Pleurotus ostreatus (Oyster mushroom) (Agaricus ostreatus): PAL2 (A0A4Y6HUD7; experimental; PMID:31655558); PAL1 (A0A4Y6HUI7; experimental; PMID:31655558)
- Pseudomonas aeruginosa (strain ATCC 15692 / DSM 22644 / CIP 104116 / JCM 14847 / LMG 12228 / 1C / PRS 101 / PAO1): aspA (Q9HTD7; experimental; PMID:27988856)
- Rhodotorula toruloides (Yeast) (Rhodosporidium toruloides): PAL (P11544; experimental; PMID:5102931)
- Taxus canadensis (Canadian yew): pam (Q6GZ04; physiological direction left-to-right; experimental; PMID:21361343)
- Trichormus variabilis (strain ATCC 29413 / PCC 7937) (Anabaena variabilis): Ava_3988 (Q3M5Z3; experimental; PMID:17240984, PMID:18556022)
- Zea mays (Maize): PAL1 (Q8VXG7; experimental; PMID:9008393)
- Agaricus bisporus (White button mushroom): palA (Q92195; by similarity)
- Amanita muscaria (Fly agaric) (Agaricus muscarius): PAL (O93967; by similarity)
- Aspergillus hancockii: (P0DUM0; physiological direction left-to-right; by sequence model; PMID:33242032)
- Aspergillus lentulus: lenB (A0AAN4PAE6; physiological direction left-to-right; curator inference; PMID:35302734)
- Bromheadia finlaysoniana (Orchid): PAL (Q42609; by similarity)
- Camellia sinensis (Tea plant) (Thea sinensis): PAL (P45726; by similarity)
- Cicer arietinum (Chickpea) (Garbanzo): PAL2 (Q9SMK9; by similarity)
- Citrus limon (Lemon) (Citrus medica var. limon): PAL6 (Q42667; by similarity)
- Cochliobolus lunatus (Filamentous fungus) (Curvularia lunata): clz10 (A0A345BJN1; by sequence model)
- Daucus carota (Wild carrot): PAL1 (O23865; by similarity)
- Digitalis lanata (Grecian foxglove): (O23924; by similarity)
- Flammulina velutipes (Agaricus velutipes): PAL1 (A0A0A7AAW9; by similarity)
- Glycine max (Soybean) (Glycine hispida): PAL1 (P27991; by similarity)
- Helianthus annuus (Common sunflower): PAL (O04058; by similarity)
- Ipomoea batatas (Sweet potato) (Convolvulus batatas): PAL (P14166; by similarity); (Q42858; by similarity)
- Lithospermum erythrorhizon (Purple gromwell) (Lithospermum officinale var. erythrorhizon): (O49835; by similarity); (O49836; by similarity)
- Malus domestica (Apple) (Pyrus malus): PAL (P35512; by similarity)
- Medicago sativa (Alfalfa): (P27990; by similarity)
- Mycosarcoma maydis (Corn smut fungus) (Ustilago maydis): PAL1 (Q96V77; by similarity)
- Narcissus pseudonarcissus (Daffodil): PAL1 (A0A2H5AIW0; by similarity); PAL2 (A0A2H5AIY6; by similarity)
- Nicotiana tabacum (Common tobacco): TPA1 (P25872; by similarity); PALA (P35513; by similarity); (P45733; by similarity)
- Oryza sativa subsp. indica (Rice): ZB8 (A2X7F7; by similarity)
- Oryza sativa subsp. japonica (Rice): PAL (P14717; by similarity); ZB8 (Q0DZE0; by similarity)
- Persea americana (Avocado): PAL (P45727; by similarity)
- Phaseolus vulgaris (Kidney bean) (French bean): (P07218; by similarity); (P19142; by similarity); (P19143; by similarity)
- Phoma sp. (strain ATCC 20986 / MF5453): M7 (A0A3G1DJK5; by sequence model)
- Pinus taeda (Loblolly pine): PAL (P52777; by similarity)
- Pisum sativum (Garden pea) (Lathyrus oleraceus): PAL1 (Q01861; by similarity); PAL2 (Q04593; by similarity)
- Populus kitakamiensis (Aspen) (Populus sieboldii x Populus grandidentata): PALG1 (P45731; by similarity); PALG4 (Q40910; by similarity); PALG2B (Q43052; by similarity)
- Populus trichocarpa (Western balsam poplar) (Populus balsamifera subsp. trichocarpa): PAL (P45730; by similarity)
- Prunus avium (Cherry) (Cerasus avium): PAL1 (O64963; by similarity)
- Rhodotorula mucilaginosa (Yeast) (Rhodotorula rubra): PAL (P10248; by similarity)
- Rubus idaeus (Raspberry): PAL1 (Q9M568; by similarity)
- Solanum lycopersicum (Tomato) (Lycopersicon esculentum): PAL5 (P26600; by similarity); PAL (P35511; by similarity)
- Solanum tuberosum (Potato): PAL-1 (P31425; by similarity); PAL-2 (P31426; by similarity)
- Strobilurus tenacellus: str11 (A0A384XHA3; by sequence model)
- Stylosanthes humilis (Townsville stylo) (Astyposanthes humilis): PAL17.1 (P45732; by similarity)
- Taxus chinensis (Chinese yew) (Taxus wallichiana var. chinensis): PAM (Q68G84; physiological direction left-to-right; by similarity)
- Tricholoma matsutake (Matsutake mushroom) (Tricholoma nauseosum): PAL (X2BTY5; by similarity)
- Trifolium subterraneum (Subterranean clover): PAL1 (P45734; by similarity)
- Triticum aestivum (Wheat): PAL (Q43210; by similarity)
- Vitis vinifera (Grape): PAL (P45735; by similarity)

Literature: PMID:15350127, PMID:15276452, PMID:39339582, PMID:17612622, PMID:24786474, PMID:17185228

Enzyme classification: EC 4.3.1.24, phenylalanine ammonia-lyase; EC 4.3.1.25, phenylalanine/tyrosine ammonia-lyase
Gene Ontology function: GO:0045548 phenylalanine ammonia-lyase activity
Cross-references: MetaCyc PHENYLALANINE-AMMONIA-LYASE-RXN; KEGG R00697
Rhea entry RHEA:21384.
